Aldh6a1 (MGI:MGI:1915077)
GO-CAM causal activity model. Organism: Mus musculus.

Annotated activities:
- Aldh6a1 acts causally upstream of or within brown fat cell differentiation (results in acquisition of features of adipocyte) [direct assay: PMID 18492766]
Other statements:
- Aldh6a1 (located in mitochondrion (part of brain)) [high throughput direct assay: PMID 14651853]
- Aldh6a1 (located in mitochondrion (part of heart)) [high throughput direct assay: PMID 14651853]
- Aldh6a1 (located in mitochondrion (part of liver)) [high throughput direct assay: PMID 14651853]
- Aldh6a1 (located in mitochondrion (part of metanephros)) [high throughput direct assay: PMID 14651853]
- Aldh6a1 (located in mitochondrion) [high throughput direct assay: PMID 18614015]